Organism: Legionella pneumophila (strain Lens)

Member: tRNA-cytidine(32) 2-sulfurtransferase, gene ttcA (lpl0735), UniProt Q5WYK1, EC 2.8.1.-
  cytidine(32) in tRNA + S-sulfanyl-L-cysteinyl-[cysteine desulfurase] + AH2 + ATP => 2-thiocytidine(32) in tRNA + L-cysteinyl-[cysteine desulfurase] + A + AMP + diphosphate + H(+) [RHEA:57048]
  Cofactors: Mg(2+), [4Fe-4S] cluster
  Location: Cytoplasm
  Function: Catalyzes the ATP-dependent 2-thiolation of cytidine in position 32 of tRNA, to form 2-thiocytidine (s(2)C32). The sulfur atoms are provided by the cysteine/cysteine desulfurase (IscS) system.
  Evidence for the pathway: by sequence model

Pathway: tRNA modification in Legionella pneumophila (strain Lens).
